Organism: Mus musculus

Ligands in cell-cell communication lists:
- [this receptor] (Cadherin-4): listed by CellChatDB v2, ConnectomeDB2025, NicheNet v1; CDH signalling; cell-cell contact; KEGG: mmu04514; inferred from the human pair; PMID 1712604
- Cdh2 (Cadherin-2): listed by ConnectomeDB2025, NicheNet v1; predicted; PMID 10662782
- Klrg1 (Killer cell lectin-like receptor subfamily G member 1): listed by ConnectomeDB2025; PMID 16461340
- Ptprm (Receptor-type tyrosine-protein phosphatase mu): listed by NicheNet v1; predicted

Receptor: Cdh4
Protein name: Cadherin-4